idebenone
Homo sapiens, Comparative Toxicogenomics Database, MeSH C036619

Interactions in context:
- idebenone inhibits the reaction [SLC22A2 protein results in increased uptake of 4-(4-dimethylaminostyryl)-1-methylpyridinium] (PMID 21599003)
